SynGO synapse annotation of Rps15
GO-CAM causal activity model. Organism: Rattus norvegicus.
Rationale: 14/5/2018 Pim rule: NAS_CPLX_1 rationale: Polyribosomes are present in dendritic spines (PMID:12165474, electron microscopy). RS15 is a generally accepted constituent of the ribosome. No functions of RS15 are known independent from the ribosomal complex. Inference to term 'ribosome (GO:0005840)' part_of 'postsynapse (GO:0098794)' is trivial. C_ref CC: PMID:12165474 (dendritic spine head) P_inf CC: SynGO ID #610 P_inf CC additional: - Collins et al.(2006), PMID:16635246, consensus, prep:psd - Distler et al.(2014), PMID:25211037, Table S1, prep:synapse Complex membership: RS15 protein is a fixed member of the 40S ribosomal subunit complex. - Shown in crystal structure (PMID:28138070, see Fig.1, name: us15) - GO annotations to 'structural constituent of ribosome' (ISO and IEA). Experimental description: "PSD fractions were prepared from rat forebrains largely as previously described (4, 9)." p. 21004
Gene products: Rps15

Annotated activities:
1. activity of Rps15 [author statement without traceable support: PMID 15020595]
   occurs in: ribosome (part of postsynapse) [PMID 15020595]